Module: Serine biosynthesis, glycerate-3P => serine
KEGG module M00020
Class: Pathway modules > Amino acid metabolism > Serine and threonine metabolism

[Reaction steps]
(1) 3-Phospho-D-glycerate => 3-Phosphonooxypyruvate. 3-Phospho-D-glycerate + NAD+ <=> 3-Phosphonooxypyruvate + NADH + H+ (R01513, EC 1.1.1.95); catalysed by D-3-phosphoglycerate dehydrogenase / 2-oxoglutarate reductase (serA, PHGDH, K00058). Genes: human PHGDH; budding yeast SER3, SER33; Arabidopsis PGDH, AT3G19480, EDA9; E. coli serA.
(2) 3-Phosphonooxypyruvate => O-Phospho-L-serine. O-Phospho-L-serine + 2-Oxoglutarate <=> 3-Phosphonooxypyruvate + L-Glutamate (R04173, EC 2.6.1.52); catalysed by phosphoserine aminotransferase (serC, PSAT1, K00831), phosphoserine transaminase (K28205). Genes: human PSAT1; budding yeast SER1; Arabidopsis AT2G17630, PSAT; E. coli serC.
(3) O-Phospho-L-serine => L-Serine. O-Phospho-L-serine + H2O <=> L-Serine + Orthophosphate (R00582, EC 3.1.3.3); catalysed by phosphoserine phosphatase (serB, PSPH, K01079), phosphoserine / homoserine phosphotransferase (thrH, K02203), phosphoserine phosphatase (psp, K22305), phosphoserine phosphatase (ysaA, K25528). Genes: human PSPH; budding yeast SER2; Arabidopsis PSP; E. coli serB.

[Required orthologs, block by block]
(1) D-3-phosphoglycerate dehydrogenase / 2-oxoglutarate reductase (serA, PHGDH, K00058)
(2) phosphoserine aminotransferase (serC, PSAT1, K00831) or phosphoserine transaminase (K28205)
(3) phosphoserine phosphatase (serB, PSPH, K01079) or phosphoserine / homoserine phosphotransferase (thrH, K02203) or phosphoserine phosphatase (psp, K22305) or phosphoserine phosphatase (ysaA, K25528)

[Logical definition]
K00058 (K00831,K28205) (K01079,K02203,K22305,K25528)

[Pathways]
  Glycine, serine and threonine metabolism (map00260)
  Methane metabolism (map00680)
  Metabolic pathways (map01100)
  Carbon metabolism (map01200)
  Biosynthesis of amino acids (map01230)
